Glucose metabolism in wound healing: an overview
The role of glucose metabolism in wound healing: an overview. Tao Zhang, et al. Burns Trauma. 2025;13(NA). PMC12449070, F2

Glucose affects macrophage polarization, keratinocyte, fibroblast, and endothelial cell proliferation, migration, and activation through different metabolic pathways, such as glycolysis, the pentose phosphate pathway (PPP), and the tricarboxylic acid cycle (TCA), participating in the regulation of wound healing. This figure was created with BioRender (https://biorender.com)
